Pathway figure: Toll-like receptor signaling pathway
Paper: Toll-Like Receptors and RIG-I-Like Receptors Play Important Roles in Resisting Flavivirus. Hong-Yan Guo, et al. J Immunol Res. 2018;2018:6106582. PMC5977009, F1
Candidate Homo sapiens genes, from OCR of the figure and alias matching: TAB1, TAB2, TLR2, MYD88, TLR6, IRAK4, TRAF6, TLR4, IRAK2, IRF3, IRF7, TLR3, TBK1, TLR7, TLR8
